Reaction catalysed:
- Hydrolysis of unsulfated alpha-L-iduronosidic linkages in dermatan sulfate

Swiss-Prot proteins (4 in 4 organisms):
- Canis lupus familiaris (Dog) (Canis familiaris): IDUA (Q01634)
- Drosophila melanogaster (Fruit fly): Idua (Q9VKJ8)
- Homo sapiens (Human): IDUA (P35475)
- Mus musculus (Mouse): Idua (P48441)

This is EC 3.2.1.76, L-iduronidase.
Class: Hydrolases (EC 3.-.-.-) > Glycosylases (EC 3.2.-.-) > Glycosidases, i.e. enzymes hydrolyzing O- and S-glycosyl compounds (EC 3.2.1.-)
